MNXR200779: reaction in the MetaNetX namespace

Reaction: holo-[peptidyl-carrier protein] (MNXM1090317) + glycyl-5'-AMP (MNXM18249) = glycyl-[peptidyl-carrier protein] (MNXM1563206) + AMP (MNXM728294)
Not balanced or not checked.
Compounds:
- holo-[peptidyl-carrier protein] (MNXM1090317; rheaG:11480)
- glycyl-5'-AMP (MNXM18249; chebi:42626), C12H17N6O8P, charge 0, SMILES NC1=NC=NC2=C1N=CN2[C@@H]1O[C@H](COP(=O)([O-])OC(=O)C[NH3+])[C@@H](O)[C@H]1O
- glycyl-[peptidyl-carrier protein] (MNXM1563206; rheaG:15909)
- AMP (MNXM728294; chebi:456215), C10H12N5O7P, charge -2, SMILES NC1=NC=NC2=C1N=CN2[C@@H]1O[C@H](COP(=O)([O-])[O-])[C@@H](O)[C@H]1O

The same reaction in each source database:
- Rhea 61700: glycyl-5'-AMP + holo-[peptidyl-carrier protein] = glycyl-[peptidyl-carrier protein] + AMP + H(+)
